1-18:0-lysoPC (cpd25193) in ModelSEED biochemistry

formula C26H54NO7P, charge 0, mass 523.0; SMILES CCCCCCCCCCCCCCCCCC(=O)OC[C@@H](O)COP(=O)([O-])OCC[N+](C)(C)C; InChIKey IHNKQIMGVNPMTC-RUZDIDTESA-N

Synonyms: (2R)-2-hydroxy-3-(octadecanoyloxy)propyl 2-(trimethylazaniumyl)ethyl phosphate; (2R)-2-hydroxy-3-(stearoyloxy)propyl 2-(trimethylazaniumyl)ethyl phosphate; 1-18:0-2-lysophosphatidylcholine; 1-18:0-lysophosphatidylcholine; 1-O-Stearoyl-sn-glycero-3-phosphocholine; 1-Stearoyl-glycero-3-phosphocholine; 1-octadecanoyl-sn-glycero-3-phosphocholine; 1-stearoyl-sn-glycero-3-phosphocholine

MetaCyc CPD-8345; ChEBI 73858

Formed in:
- H2O [inside] + ATP [inside] + 1-18:0-lysoPC [inside] => ADP [inside] + Phosphate [inside] + H+ [inside] + 1-18:0-lysoPC [outside] (rxn18282, EC 3.6.3.1)
- 1-18:0-2-18:1-phosphatidylcholine + N-(acetyl)-sphing-4-enine <=> 1-18:0-lysoPC + 1-(9Z-octadecenoyl)-N-(acetyl)-sphing-4-enine (rxn50879)
- H2O + 1-octadecanoyl-2-(5Z,8Z,11Z,14Z-eicosatetraenoyl)-sn-glycero-3-phosphocholine => H+ + Arachidonate + 1-18:0-lysoPC (rxn51193)
- H2O + 1-18:0-2-18:1-phosphatidylcholine => H+ + Oleate + 1-18:0-lysoPC (rxn51255)
- H2O + 1-18:0-2-18:2-phosphatidylcholine => H+ + Linoleate + 1-18:0-lysoPC (rxn51313)
- Glycerol + 1-18:0-2-18:3-phosphatidylcholine <=> 1-18:0-lysoPC + 1-(9Z,12Z,15Z-octadecatrienoyl)-glycerol (rxn51314)
- Glycerol + 1-octadecanoyl-2-(5Z,8Z,11Z,14Z-eicosatetraenoyl)-sn-glycero-3-phosphocholine <=> 1-Arachidonoylglycerol + 1-18:0-lysoPC (rxn51317)
- H2O + 1-18:0-2-18:3-phosphatidylcholine => H+ + Linolenate + 1-18:0-lysoPC (rxn51365)
- 1-Palmitoylglycerophosphocholine + (2-{[2,3-bis(octadecanoyloxy)propyl phosphonato]oxy}ethyl)trimethylazanium <=> 1-18:0-lysoPC + 1-hexadecanoyl-2-octadecanoyl-sn-glycero-3-phosphocholine (rxn51800)
- H2O + 1-octadecanoyl-2-acetyl-sn-glycero-3-phosphocholine => Acetate + H+ + 1-18:0-lysoPC (rxn53696)
- H2O + 1-octadecanoyl-2-pentanoyl-sn-glycero-3-phosphocholine => H+ + Valerate + 1-18:0-lysoPC (rxn53705)
- H2O + 1-octadecanoyl-2-hexanoyl-sn-glycero-3-phosphocholine => H+ + Hexanoate + 1-18:0-lysoPC (rxn53706)
- H2O + 1-octadecanoyl-2-octanoyl-sn-glycero-3-phosphocholine => H+ + octanoate + 1-18:0-lysoPC (rxn53707)
- H2O + 1-octadecanoyl-2-nonanoyl-sn-glycero-3-phosphocholine => H+ + Nonanoate + 1-18:0-lysoPC (rxn53708)
- H2O + 1-octadecanoyl-2-dodecanoyl-sn-glycero-3-phosphocholine => H+ + ddca + 1-18:0-lysoPC (rxn53709)
- H2O + 1-octadecanoyl-2-tetradecanoyl-sn-glycero-3-phosphocholine => H+ + Myristic acid + 1-18:0-lysoPC (rxn53710)
- H2O + 1-octadecanoyl-2-hexadecanoyl-sn-glycero-3-phosphocholine => H+ + Palmitate + 1-18:0-lysoPC (rxn54097)
- 1-18:0-2-18:2-phosphatidylcholine + N-(acetyl)-sphing-4-enine <=> 1-18:0-lysoPC + 1-(9Z,12Z-octadecadienoyl)-N-acetylsphing-4-enine (rxn54221)
- N-(acetyl)-sphing-4-enine + 1-octadecanoyl-2-(5Z,8Z,11Z,14Z-eicosatetraenoyl)-sn-glycero-3-phosphocholine <=> 1-18:0-lysoPC + 1-(5Z,8Z,11Z,14Z)-eicosatetraenoyl-N-(acetyl)-sphing-4-enine (rxn54223)
- 1-18:0-2-18:1-phosphatidylcholine + 1-nonadecanoyl-sn-glycero-3-phosphocholine <=> 1-18:0-lysoPC + 1-nonadecanoyl-2-(9Z-octadecenoyl)-sn-glycero-3-phosphocholine (rxn56331)
Consumed in:
- Arachidonyl-CoA + 1-18:0-lysoPC <=> CoA + 1-octadecanoyl-2-(5Z,8Z,11Z,14Z-eicosatetraenoyl)-sn-glycero-3-phosphocholine (rxn50660)
- Oleoyl-CoA + 1-18:0-lysoPC <=> CoA + 1-18:0-2-18:1-phosphatidylcholine (rxn50669)
- Palmitoyl-CoA + 1-18:0-lysoPC <=> CoA + 1-octadecanoyl-2-hexadecanoyl-sn-glycero-3-phosphocholine (rxn50671)
- Acetyl-CoA + 1-18:0-lysoPC <=> CoA + 1-octadecanoyl-2-acetyl-sn-glycero-3-phosphocholine (rxn50707)
- H2O + 1-18:0-lysoPC => H+ + Choline + 1-octadecanoyl-sn-glycerol 3-phosphate (rxn50917)
- H2O + 1-18:0-lysoPC => H+ + Glycerophosphocholine + ocdca (rxn51271)